Ppp3cc (MGI:MGI:107162)
Organism: Mus musculus
Type: Gene Ontology causal activity model

Annotated activities:
- Ppp3cc has calcium-dependent protein serine/threonine phosphatase activity [sequence orthology: PMID 26429887]
- Ppp3cc acts causally upstream of or within penetration of zona pellucida [mutant phenotype: PMID 26429887]
- Ppp3cc has protein binding; input Spata33 [physical interaction: PMID 34446558]
Other statements:
- Ppp3cc (located in sperm flagellum (part of sperm)) [direct assay: PMID 26429887]
- Ppp3cc (located in sperm mitochondrial sheath (part of sperm)) [direct assay: PMID 34446558]
- Ppp3cc (part of calcineurin complex (located in sperm flagellum (part of sperm))) [genetic interaction: PMID 26429887]
- Ppp3cc (part of calcineurin complex (part of testis)) [direct assay: PMID 1325794]